superpathway of pyrimidine deoxyribonucleotides de novo biosynthesis
Source: HumanCyc, through Pathway Commons. Organism: Homo sapiens.
Genes (22): CAD, CMPK1, CMPK2, CTPS1, CTPS2, DHODH, DTYMK, DUT, NME1, NME2, NME2P1, NME3, NME4, NME5, NME6, NME7, NTPCR, RRM1, RRM2, RRM2B, TYMS, UMPS
Small molecules (24): (S)-dihydroorotate; 2,4,6-trinitrobenzenesulfonic acid; 5-O-phosphonato-alpha-D-ribofuranosyl diphosphate(5-); CDP(3-); CTP(4-); L-aspartate(1-); L-glutamate(1-); L-glutamine zwitterion; N-carbamoyl-L-aspartate(2-); UDP(3-); UTP(4-); carbamoyl phosphate(2-); dCDP(3-); dCTP(4-); dTDP(3-); dTMP(2-); dTTP(4-); dUDP(3-); dUMP(2-); dUTP(4-); hydrogencarbonate; orotate; orotidine 5'-phosphate(3-); uridine 5'-monophosphate(2-)
Pathway Commons derived these pairs by rule from the database's reactions. Any PMIDs belong to those reactions, and may not test the pair.

Relations between its molecules:
- 2,4,6-trinitrobenzenesulfonic acid affects DHODH [PMID 9693067, 10891080].
- CMPK1 catalyses a step that precedes the step catalysed by NME1, NME2 [PMID 3026468, 7050910, 9924799, 10462544, 11912132]; NME2P1, NME5, NME7 [PMID 11912132]; NME3, NME6 [PMID 10462544, 11912132]; NME4 [PMID 9098850, 9099850, 11912132]; RRM1, RRM2 [PMID 10462544, 11912132, 14729598, 16376858]; RRM2B [PMID 6997299, 8483833, 10462544, 11912132].
- CMPK2 catalyses a step that precedes the step catalysed by NME1, NME2 [PMID 9924799]; NME2P1, NME3, NME5, NME6, NME7, RRM2B; NME4 [PMID 9098850, 9099850]; RRM1, RRM2 [PMID 16376858].
- CTPS1 catalyses a step that precedes the step catalysed by NTPCR [PMID 16179339, 17291528].
- CTPS2 catalyses a step that precedes the step catalysed by NTPCR [PMID 10899599, 16179339, 17291528].
- DTYMK catalyses a step that precedes the step catalysed by NME1, NME2 [PMID 8024690, 8967971, 9924799, 10585400]; NME2P1 [PMID 8024690]; NME3, NME5, NME6, NME7 [PMID 8024690, 8967971, 10585400]; NME4 [PMID 8024690, 8967971, 9098850, 10585400].
- DUT catalyses a step that precedes the step catalysed by TYMS [PMID 2656695, 8631816].
- Each of NME1, NME2 catalyses a step that precedes the step catalysed by CTPS1 [PMID 9924799, 16179339]; CTPS2 [PMID 9924799, 10899599, 16179339]; DUT [PMID 7050910, 8631816, 9070952, 9924799, 12799180].
- Each of NME2P1, NME3, NME5, NME6, NME7 catalyses a step that precedes the step catalysed by CTPS1 [PMID 16179339]; CTPS2 [PMID 10899599, 16179339]; DUT [PMID 8631816].
- NME4 catalyses a step that precedes the step catalysed by CTPS1 [PMID 9098850, 16179339]; CTPS2 [PMID 9098850, 10899599, 16179339]; DUT [PMID 8631816, 9070952, 9098850, 9099850, 12799180].
- NTPCR catalyses a step that precedes the step catalysed by RRM1, RRM2 [PMID 16376858, 17291528]; RRM2B [PMID 17291528].
- Each of RRM1, RRM2 catalyses a step that precedes the step catalysed by NME1, NME2 [PMID 9924799, 14729598, 16376858]; NME2P1, NME5, NME7 [PMID 16376858]; NME3, NME6 [PMID 14729598, 16376858]; NME4 [PMID 9098850, 9099850, 16376858].
- RRM2B catalyses a step that precedes the step catalysed by NME1, NME2 [PMID 6997299, 7050910, 8483833, 9924799]; NME2P1, NME3, NME5, NME6, NME7; NME4 [PMID 9098850, 9099850].
- TYMS catalyses a step that precedes the step catalysed by DTYMK [PMID 2243092, 2656695, 8024690, 14967037].
- UMPS catalyses a step that precedes the step catalysed by CMPK1 [PMID 2767686, 3279416, 6574608, 6893554, 9042911, 11912132]; CMPK2 [PMID 2767686, 3279416, 6574608, 6893554, 9042911].
- hydrogencarbonate is consumed under control of CAD [PMID 19472, 4684686, 8619816].
- dUMP(2-) is consumed under control of TYMS [PMID 2243092, 2656695, 11278511, 14967037].
- Each of L-aspartate(1-), carbamoyl phosphate(2-) is consumed under control of CAD [PMID 19472, 2565865, 2995985, 4684686, 8619816].
- Each of orotate, 5-O-phosphonato-alpha-D-ribofuranosyl diphosphate(5-) is consumed under control of UMPS [PMID 6893554, 8631878, 9042911, 18184586].
- (S)-dihydroorotate is consumed under control of DHODH [PMID 165196, 6105839, 9693067, 10727948, 10889450, 13115431].
- N-carbamoyl-L-aspartate(2-) is consumed under control of CAD [PMID 2565865, 7628474, 8619816].
- CTP(4-) is consumed under control of NTPCR [PMID 17291528].
- UTP(4-) is consumed under control of CTPS1, CTPS2 [PMID 10899599, 16179339, 16820675].
- orotidine 5'-phosphate(3-) is consumed under control of UMPS [PMID 2767686, 3279416, 6574608, 6893554, 8631878, 9042911 and 1 more].
- uridine 5'-monophosphate(2-) is consumed under control of CMPK1 [PMID 10462544, 11912132]; CMPK2.
- CDP(3-) is consumed under control of RRM1, RRM2 [PMID 14729598, 16376858]; RRM2B.
- UDP(3-) is consumed under control of NME1, NME2 [PMID 1851158, 9488696, 9924799, 11277919, 12972261, 13211603]; NME2P1, NME3, NME5, NME6, NME7, RRM2B; NME4 [PMID 9098850, 9099850, 9488696, 10799505, 18635542]; RRM1, RRM2 [PMID 14729598, 16376858].
- L-glutamine zwitterion is consumed under control of CAD [PMID 19472, 4684686, 8619816]; CTPS1, CTPS2 [PMID 10899599, 16179339, 16820675].
- dTDP(3-) is consumed under control of NME1, NME2 [PMID 1851158, 3026468, 7050910, 8967971, 9488696, 9924799 and 4 more]; NME2P1; NME3, NME5, NME6, NME7 [PMID 8967971, 10585400]; NME4 [PMID 3026468, 8967971, 9098850, 9099850, 9488696, 10585400 and 2 more].
- dCDP(3-) is consumed under control of NME1, NME2 [PMID 1851158, 7050910, 9488696, 9924799, 11277919, 12972261 and 1 more]; NME2P1, NME3, NME5, NME6, NME7; NME4 [PMID 9099850, 9488696, 10799505, 18635542].
- dUDP(3-) is consumed under control of NME1, NME2 [PMID 1851158, 7050910, 9488696, 9924799, 11277919, 12972261 and 1 more]; NME2P1, NME3, NME5, NME6, NME7; NME4 [PMID 9098850, 9099850, 9488696, 10799505, 18635542].
- dUTP(4-) is consumed under control of DUT [PMID 8631816, 8805593].
- dTMP(2-) is consumed under control of DTYMK [PMID 8024690].
- hydrogencarbonate is used to produce L-glutamate(1-) [PMID 4684686, 8619816]; carbamoyl phosphate(2-) [PMID 4684686, 6249820, 8619816, 10347186, 12853138].
- dUMP(2-) is used to produce dTMP(2-) [PMID 2656695, 11278511].
- Each of L-aspartate(1-), carbamoyl phosphate(2-) is used to produce N-carbamoyl-L-aspartate(2-) [PMID 2565865, 2995985, 4684686, 8619816].
- Each of orotate, 5-O-phosphonato-alpha-D-ribofuranosyl diphosphate(5-) is used to produce orotidine 5'-phosphate(3-) [PMID 3279416, 6574608, 6893554, 8631878, 9042911, 18184586].
- (S)-dihydroorotate is used to produce orotate [PMID 165196, 6105839, 9693067, 10889450, 13115431].
- N-carbamoyl-L-aspartate(2-) is used to produce (S)-dihydroorotate [PMID 2565865, 8619816].
- CTP(4-) is used to produce CDP(3-) [PMID 131802, 193556, 1810251, 1851158, 2987258, 6091737 and 25 more].
- UTP(4-) is used to produce CTP(4-), L-glutamate(1-) [PMID 10899599, 16179339, 16820675].
- orotidine 5'-phosphate(3-) is used to produce uridine 5'-monophosphate(2-) [PMID 3279416, 6574608, 6893554, 8631878, 9042911, 18184586].
- uridine 5'-monophosphate(2-) is used to produce UDP(3-) [PMID 40615, 10462544, 11912132, 17999954].
- CDP(3-) is used to produce dCDP(3-) [PMID 14729598].
- UDP(3-) is used to produce UTP(4-) [PMID 1009117, 1851158, 7154942, 9099850, 9342341, 9488696 and 10 more]; dUDP(3-) [PMID 14729598].
- L-glutamine zwitterion is used to produce L-glutamate(1-) [PMID 762062, 1460020, 2564390, 3214421, 4348202, 4684686 and 16 more]; CTP(4-) [PMID 10899599, 16179339, 16820675]; carbamoyl phosphate(2-) [PMID 4684686, 8619816].
- dTDP(3-) is used to produce dTTP(4-) [PMID 1320895, 1851158, 3026468, 6097526, 6297538, 7050910 and 9 more].
- dCDP(3-) is used to produce dCTP(4-) [PMID 1851158, 9488696, 10799505, 11277919, 12972261, 13211603 and 1 more].
- dUDP(3-) is used to produce dUTP(4-) [PMID 1851158, 9488696, 10799505, 11277919, 12972261, 13211603 and 1 more].
- dUTP(4-) is used to produce dUMP(2-) [PMID 8631816, 8805593].
- dTMP(2-) is used to produce dTDP(3-) [PMID 18469].
- CAD controls production of L-glutamate(1-) [PMID 19472, 4684686, 8619816]; (S)-dihydroorotate [PMID 2565865, 7628474, 8619816]; N-carbamoyl-L-aspartate(2-) [PMID 19472, 2565865, 2995985, 4684686, 8619816]; carbamoyl phosphate(2-) [PMID 19472, 2565865, 4684686, 8619816].
- CMPK1 controls production of UDP(3-) [PMID 10462544, 11912132].
- CMPK2 controls production of UDP(3-).
- Each of CTPS1, CTPS2 controls production of CTP(4-), L-glutamate(1-) [PMID 10899599, 16179339, 16820675].
- DHODH controls production of orotate [PMID 165196, 6105839, 9693067, 10727948, 10889450, 13115431].
- DTYMK controls production of dTDP(3-) [PMID 8024690].
- DUT controls production of dUMP(2-) [PMID 8631816, 8805593, 9070952, 12799180].
- Each of NME1, NME2 controls production of dTTP(4-) [PMID 1851158, 3026468, 7050910, 8967971, 9488696, 9924799 and 4 more]; UTP(4-), dCTP(4-), dUTP(4-) [PMID 1851158, 9488696, 9924799, 11277919, 12972261, 13211603].
- NME2P1 controls production of UTP(4-), dCTP(4-), dTTP(4-), dUTP(4-).
- Each of NME3, NME5, NME6, NME7 controls production of dTTP(4-) [PMID 8967971, 10585400]; UTP(4-), dCTP(4-), dUTP(4-).
- NME4 controls production of dTTP(4-) [PMID 3026468, 8967971, 9098850, 9099850, 9488696, 10585400 and 2 more]; UTP(4-) [PMID 9098850, 9099850, 9488696, 10799505, 18635542]; dCTP(4-) [PMID 9099850, 9488696, 10799505, 18635542]; dUTP(4-) [PMID 9098850, 9488696, 10799505, 18635542].
- NTPCR controls production of CDP(3-) [PMID 17291528].
- Each of RRM1, RRM2 controls production of dCDP(3-), dUDP(3-) [PMID 14729598, 16376858].
- RRM2B controls production of dCDP(3-), dUDP(3-).
- TYMS controls production of dTMP(2-) [PMID 2656695, 11278511].
- UMPS controls production of orotidine 5'-phosphate(3-) [PMID 6893554, 8631878, 9042911, 18184586]; uridine 5'-monophosphate(2-) [PMID 2767686, 3279416, 6574608, 6893554, 8631878, 9042911 and 1 more].
- hydrogencarbonate reacts with L-glutamine zwitterion [PMID 4684686, 8619816].
- L-aspartate(1-) reacts with carbamoyl phosphate(2-) [PMID 2565865, 2995985, 4684686, 8619816].
- orotate reacts with 5-O-phosphonato-alpha-D-ribofuranosyl diphosphate(5-) [PMID 3279416, 6574608, 6893554, 8631878, 9042911, 18184586].
- UTP(4-) reacts with L-glutamine zwitterion [PMID 10899599, 16179339, 16820675].
- Found in complexes with one another: RRM1, RRM2 [PMID 14681455, 18997010, 24600515].
- Found in complexes with one another: RRM1, RRM2B [PMID 14681455, 18997010, 24600515].
- Found in complexes with one another: NME1, NME2.